MNXR150518: 3-O-methylgallate:oxygen 3,4-oxidoreductase (decyclizing)

Reaction: H(+) (MNXM1) + 3-O-methylgallate (MNXM2329) + O2 (MNXM735438) = 4-Carboxy-2-hydroxy-6-methoxy-6-oxohexa-2,4-dienoate (MNXM738809)
Mass and charge balanced.
Compounds:
- H(+) (MNXM1; mnx:PROTON), H, charge 1, SMILES [H+]
- 3-O-methylgallate (MNXM2329; chebi:19950), C8H7O5, charge -1, SMILES COC1=CC(C(=O)[O-])=CC(O)=C1O
- O2 (MNXM735438; chebi:15379), O2, charge 0, SMILES O=O
- 4-Carboxy-2-hydroxy-6-methoxy-6-oxohexa-2,4-dienoate (MNXM738809; chebi:81691), C8H8O7, charge 0, SMILES COC(=O)/C=C(\C=C(\O)C(=O)O)C(=O)O
EC numbers: 1.13.11.-; 1.13.11.8 (protocatechuate 4,5-dioxygenase)

The same reaction in each source database:
- KEGG R09272 (3-O-methylgallate:oxygen 3,4-oxidoreductase (decyclizing)): 3-O-Methylgallate + Oxygen <=> 4-Carboxy-2-hydroxy-6-methoxy-6-oxohexa-2,4-dienoate
